DNMBP (dynamin binding protein)
Signalling relations curated in SPIKE. Organism: Homo sapiens.

Interacts with: FASLG [PMID 19807924]